Pathway figure: Targeting the adenosinergic pathway components by using anti-CD73, anti-CD39 monoclonal antibodies and A2AR receptor antagonist
Paper: Targeting adenosinergic pathway and adenosine A2A receptor signaling for the treatment of COVID-19: A hypothesis. Mohamed A. Abouelkhair. Med Hypotheses. 2020 Nov;144:110012-110012. PMC7303042, Fig. 1
Candidate Homo sapiens genes, from OCR of the figure and alias matching: WDTC1, MFAP1, ENTPD2, ENTPD1, NT5E, AR
